Pathway figure: Proposed roles of the newly identified trans-acting factors in the snoRNA trafficking pathway
Paper: Identification of Genes That Function in the Biogenesis and Localization of Small Nucleolar RNAs in Saccharomyces cerevisiae . Hui Qiu, et al. Mol Cell Biol. 2008 Jun;28(11):3686-3699. PMC2423305, F9

Caption: Proposed roles of the newly identified trans-acting factors in the snoRNA trafficking pathway. After synthesis, intron removal, and core protein assembly in the nucleoplasm, yeast U3 snoRNA accumulates within the nucleolar body for cap hypermethylation, 3′-end trimming, and final assembly and then localizes to the nucleolus for function in rRNA biogenesis. The novel trans-acting factors identified in our study that are important for nucleolar body accumulation (NOP4, PRP21, and TAO3) and nucleolar targeting (SEC14 and HTL1) of U3 snoRNA are indicated.
